1-deoxy-D-xylulose-5-phosphate synthase (dxs, PA4044); also called 1-deoxyxylulose-5-phosphate synthase, DXP synthase, DXPS

Organism: Pseudomonas aeruginosa PAO1
General function: Involved in 1-deoxy-D-xylulose-5-phosphate synthase activity
Specific function: Catalyzes the acyloin condensation reaction between C atoms 2 and 3 of pyruvate and glyceraldehyde 3-phosphate to yield 1-deoxy-D-xylulose-5-phosphate (DXP)

Reactions:
D-Glyceraldehyde 3-phosphate + Pyruvic acid + Hydrogen ion => 1-Deoxy-D-xylulose 5-phosphate + Carbon dioxide

Metabolites:
1-Deoxy-D-xylulose 5-phosphate; Carbon dioxide; D-Glyceraldehyde 3-phosphate; Hydrogen ion; Pyruvic acid

Gene Ontology:
Function: 1-deoxy-D-xylulose-5-phosphate synthase activity; catalytic activity; oxidoreductase activity; oxidoreductase activity, acting on the aldehyde or oxo group of donors; oxidoreductase activity, acting on the aldehyde or oxo group of donors, disulfide as acceptor; transferase activity; transferase activity, transferring aldehyde or ketonic groups
Process: cellular lipid metabolic process; isoprenoid metabolic process; lipid metabolic process; metabolic process; primary metabolic process; terpenoid biosynthetic process; terpenoid metabolic process